MNXR202316: reaction in the MetaNetX namespace

Reaction: (10R)-hydroperoxy-(8E,12Z,15Z)-octadecatrienoate = 12,13-epoxy-(10R)-hydroxy-(8E,15Z)-octadecadienoate
Mass and charge balanced.
Compounds:
- (10R)-hydroperoxy-(8E,12Z,15Z)-octadecatrienoate (MNXM1378790; chebi:194405), C18H29O4, charge -1, SMILES CC/C=C\C/C=C\C[C@H](/C=C/CCCCCCC(=O)[O-])OO
- 12,13-epoxy-(10R)-hydroxy-(8E,15Z)-octadecadienoate (MNXM1378792; chebi:194407), C18H29O4, charge -1, SMILES CC/C=C\CC1OC1C[C@@H](O)/C=C/CCCCCCC(=O)[O-]

The same reaction in each source database:
- Rhea 75651: (10R)-hydroperoxy-(8E,12Z,15Z)-octadecatrienoate = 12,13-epoxy-(10R)-hydroxy-(8E,15Z)-octadecadienoate
